Kinetic measurements of one enzymatic reaction
Mycobacterium tuberculosis: NAD(P)H dehydrogenase (quinone) (EC 1.6.5.2), lpdA (P9WHH7). Source: Characterization of a new member of the flavoprotein disulfide reductase family of enzymes from Mycobacterium tuberculosis (PMID 15456792).
  forward direction; cofactor FAD; rate law Ping Pong; recombinant; pH 7.5, 25 °C; kcat 0.0077 ± 0.0003 s^-1, Km(2,6-Dimethyl-1,4-benzoquinone) 1.6e-06 ± 2e-07 M, Km(NADPH) 5.3e-07 ± 9e-08 M, kcat/Km(NADPH) 1.4e+04 ± 2000 M^-1 s^-1, kcat/Km(2,6-Dimethyl-1,4-benzoquinone) 4900 ± 600 M^-1 s^-1
Mycobacterium tuberculosis: mycothione reductase (EC 1.8.1.15), mtr (P9WHH3). Source: Expression, purification, and characterization of Mycobacterium tuberculosis mycothione reductase (PMID 10512639).
  forward direction; cofactor FAD; rate law Michaelis-Menten; recombinant; pH 7.6; concentration(NADPH) 0.0002 M, Km(2,6-Dimethyl-1,4-benzoquinone) 0.004 ± 0.0008 M

Reaction: H+ + NADPH + 2,6-Dimethyl-1,4-benzoquinone <-> NADP+ + 2,6-Dimethylhydroquinone (SABIO-RK)